proline-rich protein PRCC
KEGG ortholog K13105
Symbol: PRCC

Pathways
  Transcriptional misregulation in cancer (map05202)
  Renal cell carcinoma (map05211)

Diseases
  Renal cell carcinoma (H00021)

Functional classification
  KEGG Orthology (KO) > Brite Hierarchies > Protein families: genetic information processing > Spliceosome
  Spliceosome > Complex B > Other components > Prp19-related factors

Genes in model organisms
  Homo sapiens (human): PRCC
  Mus musculus (house mouse): Prcc
  Drosophila melanogaster (fruit fly): CG17249
  Caenorhabditis elegans (nematode): prcc-1
  Arabidopsis thaliana (thale cress): AT2G19270
  Rattus norvegicus (rat): Prcc
  Danio rerio (zebrafish): prcc
  Oryza sativa japonica (Japanese rice): 4328475

References
  Bodmer D et al. Understanding familial and non-familial renal cell cancer. Hum Mol Genet 11:2489-98 (2002) doi:10.1093/hmg/11.20.2489
  Sidhar SK et al. The t(X;1)(p11.2;q21.2) translocation in papillary renal cell carcinoma fuses a novel gene PRCC to the TFE3 transcription factor gene. Hum Mol Genet 5:1333-8 (1996) PMID:8872474
